Regulon: DasR regulon
Organism: Saccharomonospora viridis DSM 43017
Source: RegPrecise 3
Regulator type: Transcription factor
Regulation mode: repressor
Size: 9 genes in 5 operons
Method: comparative genomics reconstruction; positions are relative to the first gene's start codon
Biological process: N-acetylglucosamine utilization
Effector: Glucosamine-6-phosphate
Regulator family: GntR/Others
Regulator locus tag: Svir_34690
Regulog: DasR - Frankineae/Propionibacterineae/Pseudonocardiaceae

Regulated operons:
- nagF-nagG. Site: TCCGGTCTAGACCACT at -121 (score 5.2). Genes: nagF (Svir_15400): PTS system N-acetylglucosamine-specific EIIB component; nagG (Svir_15410): PTS system N-acetylglucosamine-specific EIIA component.
- nagB2-nagK. Site: AATGGTCTAGACCGGT at -31 (score 5.1). Genes: nagB2 (Svir_34700): Glucosamine-6-phosphate deaminase [isomerizing], alternative (EC 3.5.99.6); nagK (Svir_34710): N-acetylglucosamine kinase of eukaryotic type (EC 2.7.1.59).
- dasR. Site: ACCGGTCTAGACCATT at -94 (score 5.1). Genes: dasR (Svir_34690): Transcriptional regulator of N-Acetylglucosamine utilization, GntR family.
- nagA. Site: TCTGGTCTGGACCAAT at -21 (score 5.3). Genes: nagA (Svir_38290): N-acetylglucosamine-6-phosphate deacetylase (EC 3.5.1.25).
- dasR2-nagE-ptsH. Site: AGTGGTCTAGACCGGA at -60 (score 5.2). Genes: dasR2 (Svir_15390): Transcriptional regulator of N-Acetylglucosamine utilization, GntR family; nagE (Svir_15380): PTS system, N-acetylglucosamine-specific IIB component (EC 2.7.1.69) / PTS system, N-acetylglucosamine-specific IIC component (EC 2.7.1.69); ptsH (Svir_15370): Phosphotransferase system, phosphocarrier protein HPr.
